alpha-Linolenic acid metabolism in an organism that the file does not name
Subsystem of OptFlux repository model iCyc792, a genome-scale metabolic model of an organism that the file does not name. It holds 3 reactions and 1 gene.
The model file names no subsystems; reactions are grouped by the subsystem or pathway that their identifiers have in BiGG, VMH, KEGG or MetaCyc, so a group may be only a fragment of its pathway.

1. rxn07681, EC 2.3.1.16
   Acetyl-CoA + OPC6-CoA <-> CoA + 3-Oxo-OPC8-CoA  (cytosol)
   Genes: PCC7424_0494

2. rxn07685, EC 2.3.1.16
   Acetyl-CoA + OPC4-CoA <-> CoA + 3-Oxo-OPC6-CoA  (cytosol)
   Genes: PCC7424_0494

3. rxn07689, EC 2.3.1.16
   Acetyl-CoA + (+)-7-Isojasmonic acid CoA <-> CoA + 3-Oxo-OPC4-CoA  (cytosol)
   Genes: PCC7424_0494